5(S)-HpEPE (cpd48098) in ModelSEED biochemistry

formula C20H29O4, charge -1, mass 333.447; SMILES CC/C=C\C/C=C\C/C=C\C/C=C\C=C\[C@H](CCCC(=O)[O-])OO; InChIKey NKXYOIJDQPQELO-GHWNLOBHSA-M

Synonyms: (5S,6E,8Z,11Z,14Z,17Z)-5-hydroperoxyicosapentaenoate

MetaCyc CPD-26007

Formed in:
- H2O + 5(S)-HEPE => 2 GSH + 5(S)-HpEPE (rxn59473)
- O2 + Eicosapentaenoic acid => 5(S)-HpEPE (rxn60238)